MRGPRD-mediated signaling via G-alpha-i (inhibitory) inhibiting adenylate cyclase) following activation by beta-alanine (Human).
GO-CAM causal activity model. Organism: Homo sapiens.
Gene products: ADCY6, GNAI1, MRGPRD

Activities in causal order:
1. G protein-coupled receptor activity, enabled by MRGPRD [direct assay: PMID 35840655]
   input: GNAI1 [PMID 35840655]
   occurs in: plasma membrane [PMID 15037633]
   part of: adenylate cyclase-inhibiting G protein-coupled receptor signaling pathway [PMID 35840655]
   small-molecule activator (+): beta-alanine zwitterion
   directly positively regulates (+) step 2 (GNAI1 G protein activity) [direct assay: PMID 37963465]
2. G protein activity, enabled by GNAI1 [direct assay: PMID 33762731]
   occurs in: cytoplasmic side of plasma membrane [PMID 17635935]
   part of: adenylate cyclase-inhibiting G protein-coupled receptor signaling pathway [PMID 34239069]
   directly negatively regulates (-) step 3 (ADCY6 adenylate cyclase activity) [sequence similarity: GO_REF:0000024]
3. adenylate cyclase activity, enabled by ADCY6 [direct assay: PMID 17916776, PMID 23842570]
   output: 3',5'-cyclic AMP [PMID 17916776, PMID 23842570]
   part of: adenylate cyclase-inhibiting G protein-coupled receptor signaling pathway [GO_REF:0000024]